usp20 (ZFIN:ZDB-GENE-040426-1219)
GO-CAM causal activity model. Organism: Danio rerio.

Annotated activities:
- usp20 acts causally upstream of or within central nervous system morphogenesis [mutant phenotype: PMID 20040115]
- usp20 acts causally upstream of or within cranial skeletal system development [mutant phenotype: PMID 28450118]